TGFBI: innate immunity interactions
Curated in InnateDB. Organism: Homo sapiens.

Complex of 3 interactors (physical association; ITGAM dna). anti bait coimmunoprecipitation, monocyte, peripheral blood, PMID 18083624